The activation of immediate-early genes and the HDAC1 gene by histone H3 phosphoacetylation
Activation of the Mouse Histone Deacetylase 1 Gene by Cooperative Histone Phosphorylation and Acetylation. Christoph Hauser, et al. Mol Cell Biol. 2002 Nov;22(22):7820-7830. PMC134744, FIG. 8

Model for the activation of immediate-early genes and the HDAC1 gene by histone H3 phosphoacetylation. (A) One-step model for immediate-early genes. The default state of these genes favors acetylation. Activation of the MAP kinase pathway by either growth factors or pharmacological agents like anisomycin leads to the rapid and transient phosphoacetylation of histone H3 and simultaneous activation of immediate-early gene transcription. The mechanisms to turn off gene expression are not yet elucidated but might involve deacetylation and dephosphorylation of histone H3. (B) Two-step model for the HDAC1 gene. Due to the presence of deacetylases, the default state of this gene favors deacetylation. Induction of the nucleosomal response can induce histone H3 phosphorylation but not phosphoacetylation at the promoter. In a second step, the local balance between deacetylases and acetylases is changed either by inhibition of HDACs by TSA or by dissociation of deacetylases in response to growth signals. Both mechanisms result in phosphoacetylation of histone H3 at the HDAC1 gene locus. HATs might already be present but dominated by HDACs or specifically recruited. Active HATs prevent dephosphorylation of serine 10, thereby stabilizing the phosphoacetylation mark on histone H3. This mechanism would ensure transcription for as long as the cells proliferate.

Text mining of the figure suggests these Homo sapiens genes: SIRT7, HDAC7, PRDX2, HDAC1, HDAC2, SIRT6, SIRT2, HDAC8, SIRT1, HDAC4, HDAC11, SIRT5, SIRT3, HDAC5, HDAC3, HDAC6, HDAC10, HDAC9, SIRT4
